Glycolysis in Shewanella piezotolerans (strain WP3 / JCM 13877)

Class: Carbohydrate degradation

Sub-pathway: D-glyceraldehyde 3-phosphate and glycerone phosphate from D-glucose
Step 2 of 4: Glucose-6-phosphate isomerase, gene pgi (swp_3742), UniProt B8CSD4, EC 5.3.1.9
  alpha-D-glucose 6-phosphate = beta-D-fructose 6-phosphate [RHEA:11816]
  Location: Cytoplasm
  Evidence for the pathway: by sequence model

Sub-pathway: D-glyceraldehyde 3-phosphate from glycerone phosphate
Step 1 of 1: Triosephosphate isomerase, gene tpiA (swp_1214), UniProt B8CKG9, EC 5.3.1.1
  D-glyceraldehyde 3-phosphate = dihydroxyacetone phosphate [RHEA:18585]
  Location: Cytoplasm
  Evidence for the pathway: by sequence model

Sub-pathway: pyruvate from D-glyceraldehyde 3-phosphate
Step 2 of 5: Phosphoglycerate kinase, gene pgk (swp_4242), UniProt B8CU40, EC 2.7.2.3
  (2R)-3-phosphoglycerate + ATP = (2R)-3-phospho-glyceroyl phosphate + ADP [RHEA:14801]
  Location: Cytoplasm
  Evidence for the pathway: by sequence model
Step 4 of 5: Enolase, gene eno (swp_1356), UniProt B8CJP6, EC 4.2.1.11
  (2R)-2-phosphoglycerate = phosphoenolpyruvate + H2O [RHEA:10164]
  Cofactors: Mg(2+)
  Location: Cytoplasm. Secreted. Cell surface
  Function: Catalyzes the reversible conversion of 2-phosphoglycerate (2-PG) into phosphoenolpyruvate (PEP). It is essential for the degradation of carbohydrates via glycolysis.
  Evidence for the pathway: by sequence model
